Organism: Pseudomonas aeruginosa PAO1
Location: Cytoplasmic
General function: signal transduction, chemotaxis, phosphorelay signal transduction system, phosphorylation
Specific function: transferase activity, transferring phosphorus-containing groups, signal transducer activity

Protein: probable chemotaxis sensor/effector fusion protein (wspE, PA3704)